Dguok (MGI:MGI:1351602)
GO-CAM causal activity model. Organism: Mus musculus.

Annotated activities:
- Dguok has deoxyguanosine kinase activity; occurs in enucleate erythrocyte [direct assay: PMID 7918681]
- Dguok has deoxyguanosine kinase activity; occurs in erythrocyte [direct assay: PMID 1664183]
- Dguok has deoxyguanosine kinase activity [direct assay: PMID 10455141]
- Dguok acts causally upstream of or within dGTP metabolic process (occurs in erythrocyte) [direct assay: PMID 1664183]
- Dguok acts causally upstream of or within nucleobase-containing compound metabolic process [author statement supported by traceable reference: PMID 10455141]
- Dguok acts causally upstream of or within dGTP metabolic process (occurs in enucleate erythrocyte) [direct assay: PMID 7918681]
- Dguok acts causally upstream of or within protein phosphorylation [direct assay: PMID 10455141]
Other statements:
- Dguok (located in cytoplasm) [direct assay: PMID 10455141]
- Dguok (located in cytosol (part of enucleate erythrocyte)) [direct assay: PMID 7918681]
- Dguok (located in mitochondrion (part of brain)) [high throughput direct assay: PMID 14651853]
- Dguok (located in mitochondrion (part of liver)) [high throughput direct assay: PMID 14651853]
- Dguok (located in mitochondrion (part of metanephros)) [high throughput direct assay: PMID 14651853]
- Dguok (located in mitochondrion) [direct assay: PMID 10455141]